Caption: Schematic of the hypothesized signaling pathway whereby V–H-ATPase (V-ATPase), mTORC1, and mTORC2 increase due to shear stress. (a) Shear stress activates integrin, which causes a rise in F-actin polymerization, stimulating increased transport of acidic vesicles to the plasma membrane by molecular motors. Such vesicles can transport integrins and V-ATPase pumps to the plasma membrane upon fusion; mTORC1 is additionally activated on lysosome membranes. mTORC2 is likely to be activated by Rac1, which is stimulated by V-ATPase. (b) Inhibiting V-ATPase with BAF can decrease F-actin polymerization and stability. Inhibition also disrupts acidic vesicles, whose transport to the plasma membrane is reduced due to decreased polymerized actin, resulting in fewer V-ATPase pumps and integrins at the plasma membrane, and reduced mTORC1 and mTORC2 activity.
Paper: Shear Stress Increases V–H-ATPase and Acidic Vesicle Number Density, and p-mTORC2 Activation in Prostate Cancer Cells. Zeina S. Khan, et al. Cell Mol Bioeng. 2020 Dec;13(6):591-604. PMC7704844, F10
Pathway figure: Shear Stress Increases V–H-ATPase and Acidic Vesicle Number Density, and p-mTORC2 Activation in Prostate Cancer Cells
